Reaction class: C1b-C1b:O1a+*-*+S4a:C1y-C1y
KEGG reaction class RC01469 (atom-type changes at the reaction centre, the different atoms and the matched atoms)

Substrate-product pairs
  UDP-glucose / UDP-6-sulfoquinovose

Reactions
  UDP-glucose + Sulfite <=> UDP-6-sulfoquinovose + H2O (R05775)

Pathways
  Amino sugar and nucleotide sugar metabolism (rn00520)
  Glycerolipid metabolism (rn00561)
  Metabolic pathways (rn01100)
  Biosynthesis of nucleotide sugars (rn01250)

Orthologs
  UDP-sulfoquinovose synthase [EC:3.13.1.1] (K06118)
